desertomycin B, desertomycin A, desertomycin G biosynthetic gene cluster from Streptomyces nobilis (MIBiG BGC0002523)

Organism: Streptomyces nobilis (NCBI taxon 66901)
Biosynthetic class: NRPS, Type I
Locus: LC529898.1, positions 1-181146. Evidence linking the locus to the compound: Heterologous expression
Annotation: completeness unknown, quality questionable.

Compounds
- desertomycin B: SMILES CC1CCC=C(C(=O)OC(CC=CC(CC(CC(C(C(C(C(CC(CC(CC(C(C=C(C(C(C=CC(C(C=CCCC(C(C1O)C)O)C)O)C)O)C)OC2C(C(C(C(O2)CO)O)O)O)O)O)O)O)C)O)C)O)O)O)C(C)C3CCC(O3)O)C; database ids npatlas:NPA001246
- desertomycin A: SMILES CC1CCC=C(C(=O)OC(CC=CC(CC(CC(C(C(C(C(CC(CC(CC(C(C=C(C(C(C=CC(C(C=CCCC(C(C1O)C)O)C)O)C)O)C)O[C@@H]2[C@H]([C@H]([C@@H]([C@H](O2)CO)O)O)O)O)O)O)O)C)O)C)O)O)O)C(C)C(CCCN)O)C; database ids npatlas:NPA012059
- desertomycin G: SMILES CC1=CC=CC(C)C(O)C(C)C(O)CCC=CC(C)C(O)C=CC(C)C(O)C(C)=CC(O[C@H]2O[C@H](CO)[C@@H](O)[C@H](O)[C@@H]2O)C(O)C(C)C(O)CC(O)CC(O)C(C)C(O)C(C)C(O)CC(O)CC(O)C=CCC(C(C)C(O)CCCN)OC1=O; database ids npatlas:NPA026459

Genes, in cluster order
- BCB17005.1 (340 aa, - strand): putative transcriptional regulator
- BCB17006.1 (161 aa, + strand): putative polyhydroxybutyratedepolymerase
- BCB17007.1 (264 aa, + strand): putative 3-hydroxybutyrate dehydrogenase. predicted role: biosynthetic, additional
- BCB17008.1 (458 aa, + strand): putative permease of the major facilitator superfamily. predicted role: transport
- BCB17009.1 (679 aa, + strand): conserved hypothetical protein
- BCB17010.1 (674 aa, - strand): putative ABC transporter ATP-binding protein. predicted role: transport
- BCB17011.1 (172 aa, - strand): hypothetical protein
- BCB17012.1 (441 aa, + strand): hypothetical protein. predicted role: transport
- BCB17013.1 (377 aa, - strand): putative dehydrogenase. predicted role: biosynthetic, additional; domain order PKS_ER
- BCB17014.1 (241 aa, + strand): putative TetR-family transcriptional regulator. predicted role: regulatory
- BCB17015.1 (285 aa, + strand): putative acetyltransferase
- BCB17016.1 (782 aa, - strand): beta-glucosidase
- BCB17017.1 (638 aa, + strand): putative ABC transporter ATP-binding protein. predicted role: transport
- BCB17018.1 (191 aa, + strand): conserved hypothetical protein. predicted role: regulatory
- BCB17019.1 (267 aa, - strand): putative phosphopantetheinyltransferase. predicted role: biosynthetic, additional; domain order ACPS
- BCB17020.1 (411 aa, - strand): putative dolichol-phosphate mannosyltransferase. predicted role: biosynthetic, additional; domains Glycos_transf_2
- dstR (BCB17021.1; 945 aa, + strand): LuxR-family transcriptional. predicted role: regulatory
- dstT1 (BCB17022.1; 252 aa, - strand): putative ABC transporter protein. predicted role: transport
- dstB (BCB17023.1; 559 aa, + strand): putative amine monooxygenase
- dstT2 (BCB17024.1; 285 aa, - strand): putative ABC transporter protein. predicted role: transport
- dstT3 (BCB17025.1; 314 aa, - strand): putative ABC transporter protein. predicted role: transport
- dstA1 (BCB17026.1; 5235 aa, + strand): modular polyketide synthase. predicted role: biosynthetic; domain order PKS_PP - PKS_KS(Modular-KS) - PKS_AT - PKS_KR - PKS_PP - PKS_KS(Modular-KS) - PKS_AT - PKS_KR - PKS_PP - PKS_KS(Modular-KS) - PKS_AT - PKS_DH - PKS_KR - PKS_PP - PKS_Docking_Cterm
- dstA2 (BCB17027.1; 3300 aa, + strand): modular polyketide synthase. predicted role: biosynthetic; domain order PKS_Docking_Nterm - PKS_KS(Modular-KS) - PKS_AT - PKS_KR - PKS_PP - PKS_KS(Modular-KS) - PKS_AT - PKS_KR - PKS_PP - PKS_Docking_Cterm
- dstA3 (BCB17028.1; 5080 aa, + strand): modular polyketide synthase. predicted role: biosynthetic; domain order PKS_KS(Modular-KS) - PKS_AT - PKS_DH - PKS_KR - PKS_PP - PKS_KS(Modular-KS) - PKS_AT - PKS_KR - PKS_PP - PKS_KS(Modular-KS) - PKS_AT - PKS_KR - PKS_PP - PKS_Docking_Cterm
- dstA4 (BCB17029.1; 4804 aa, + strand): modular polyketide synthase. predicted role: biosynthetic; domain order PKS_Docking_Nterm - PKS_KS(Modular-KS) - PKS_AT - PKS_KR - PKS_PP - PKS_KS(Modular-KS) - PKS_AT - PKS_KR - PKS_PP - PKS_KS(Modular-KS) - PKS_AT - PKS_KR - PKS_PP - PKS_Docking_Cterm
- dstA5 (BCB17030.1; 5286 aa, + strand): modular polyketide synthase. predicted role: biosynthetic; domain order PKS_Docking_Nterm - PKS_KS(Modular-KS) - PKS_AT - PKS_DH - PKS_KR - ACP - PKS_KS(Modular-KS) - PKS_AT - PKS_KR - PKS_PP - PKS_KS(Modular-KS) - PKS_AT - PKS_DH - PKS_KR - PKS_PP - PKS_Docking_Cterm
- dstA6 (BCB17031.1; 3447 aa, + strand): modular polyketide synthase. predicted role: biosynthetic; domain order PKS_Docking_Nterm - PKS_KS(Modular-KS) - PKS_AT - PKS_KR - ACP - PKS_KS(Modular-KS) - PKS_AT - PKS_DH - PKS_KR - PKS_PP - PKS_Docking_Cterm
- dstA7 (BCB17032.1; 5398 aa, + strand): modular polyketide synthase. predicted role: biosynthetic; domain order PKS_Docking_Nterm - PKS_KS(Modular-KS) - PKS_AT - PKS_DH - PKS_ER - PKS_KR - PKS_PP - PKS_KS(Modular-KS) - PKS_AT - PKS_KR - PKS_PP - PKS_KS(Modular-KS) - PKS_AT - PKS_KR - PKS_PP - PKS_Docking_Cterm
- dstA8 (BCB17033.1; 4268 aa, + strand): modular polyketide synthase. predicted role: biosynthetic; domain order PKS_Docking_Nterm - PKS_KS(Modular-KS) - PKS_AT - PKS_DH - PKS_ER - PKS_KR - PKS_PP - PKS_KS(Modular-KS) - PKS_AT - PKS_DH - PKS_KR - ACP - Thioesterase
- dstC (BCB17034.1; 540 aa, - strand): putative glycosyl transferase
- dstD (BCB17035.1; 478 aa, + strand): acyl-CoA ligase. predicted role: biosynthetic, additional; domain order AMP-binding
- dstE (BCB17036.1; 333 aa, + strand): acyltransferase. predicted role: biosynthetic, additional; domain order PKS_AT
- dstF (BCB17037.1; 423 aa, + strand): putative cytochrome P450. predicted role: biosynthetic, additional; domains p450
- dstH (BCB17038.1; 372 aa, + strand): putative agmatinase
- dstG (BCB17039.1; 249 aa, + strand): typeII thioesterase. predicted role: biosynthetic, additional; domain order Thioesterase
- BCB17040.1 (66 aa, - strand): hypothetical protein
- BCB17041.1 (447 aa, + strand): sensor protein. predicted role: regulatory
- BCB17042.1 (419 aa, - strand): hypothetical protein. predicted role: regulatory
- BCB17043.1 (179 aa, + strand): putative membrane protein
- BCB17044.1 (523 aa, + strand): putative membrane protein
- BCB17045.1 (729 aa, + strand): putative membrane protein. predicted role: biosynthetic, additional
- BCB17046.1 (91 aa, - strand): hypothetical protein
- BCB17047.1 (242 aa, - strand): hypothetical protein
- BCB17048.1 (514 aa, + strand): hypothetical protein
- BCB17049.1 (142 aa, + strand): DNA-binding protein. predicted role: regulatory
- BCB17050.1 (226 aa, + strand): hypothetical protein
- BCB17051.1 (139 aa, + strand): hypothetical protein
- BCB17052.1 (479 aa, - strand): putative 6-phosphogluconate dehydrogenase. predicted role: biosynthetic, additional
- BCB17053.1 (324 aa, + strand): putative acetyl xylan esterase. predicted role: biosynthetic, additional; domains Peptidase_S9
- BCB17054.1 (439 aa, + strand): putative zoocin A
- BCB17055.1 (410 aa, - strand): putative secreted protein
- BCB17056.1 (258 aa, + strand): hypothetical protein
- BCB17057.1 (389 aa, + strand): putative glycosyltransferase. predicted role: biosynthetic, additional; domains Glycos_transf_1
- BCB17058.1 (400 aa, + strand): putative glucose-1-phosphateadenylyltransferase. predicted role: biosynthetic, additional; domains NTP_transf_3
- BCB17059.1 (341 aa, - strand): putative simple sugar ABC transporter permease protein. predicted role: transport
- BCB17060.1 (321 aa, - strand): putative simple sugar ABC transporter permease protein. predicted role: transport

References: PMID 32457441